A KEGG ortholog group

[Pathways]
* ABC transporters (map02010)

[Functional classification]
* KEGG Orthology (KO) > Brite Hierarchies > Protein families: signaling and cellular processes > Transporters
* Transporters > ABC transporters, prokaryotic type > Saccharide, polyol, and lipid transporters > Rhamnose transporter

This ortholog is rhamnose transport system permease protein.
KEGG ortholog K10560
Symbol: rhaP

[Cross-references]
* COG: COG1172
* TC: 3.A.1.2.9

[References]
* Richardson JS et al. A genetic locus necessary for rhamnose uptake and catabolism in Rhizobium leguminosarum bv. trifolii. J Bacteriol 186:8433-42 (2004) doi:10.1128/JB.186.24.8433-8442.2004
